Ortholog: neurogenic differentiation factor 2
KEGG ortholog K09078
Symbol: NEUROD2

## Diseases
Early infantile epileptic encephalopathy (H00606)

## Functional classification
KEGG Orthology (KO) > Brite Hierarchies > Protein families: genetic information processing > Transcription factors
Transcription factors > Eukaryotic type > Basic helix-loop-helix (bHLH) > Tal/Twist/Atonal/Hen, Atonal

## Genes in model organisms
Homo sapiens (human): NEUROD2
Mus musculus (house mouse): Neurod2
Rattus norvegicus (rat): Neurod2
Danio rerio (zebrafish): neurod2

## References
McCormick MB et al. NeuroD2 and neuroD3: distinct expression patterns and transcriptional activation potentials within the neuroD gene family. Mol Cell Biol 16:5792-800 (1996) PMID:8816493
Westerman BA et al. The proneural genes NEUROD1 and NEUROD2 are expressed during human trophoblast invasion. Mech Dev 113:85-90 (2002) doi:10.1016/s0925-4773(01)00665-7
